Kinetic measurements of one enzymatic reaction
Cavia porcellus: carbonyl reductase (NADPH) (EC 1.1.1.184). Source: Purification and characterization of a novel pyrazole-sensitive carbonyl reductase in guinea pig lung (PMID 6753749).
  - forward direction; tissue lung; rate law Michaelis-Menten; pH 6, 25 °C; Vmax 0.0006361 katal g^-1, Km(Pyridine-4-aldehyde) 0.0005 M, concentration(NADH) 8e-05 M
Gallus gallus: alcohol dehydrogenase (NADP+) (EC 1.1.1.2). Source: Isolation and characterization of multiforms of aldehyde reductase in chicken kidney (PMID 6343086).
  - forward direction; tissue kidney; rate law Michaelis-Menten; pH 6, 25 °C; Vmax 2.533e-05 mol s^-1 g^-1, Km(NADH) 5.2e-05 M, concentration(Pyridine-4-aldehyde) 0.011 M, concentration(NADH) 0 to 0.00016 M
Mesocricetus auratus: carbonyl reductase (NADPH) (EC 1.1.1.184).
  - forward direction; rate law Michaelis-Menten; recombinant; pH 7, 25 °C; Km(Pyridine-4-aldehyde) 7.1e-05 M, Vmax 6.817e-05 katal g^-1, concentration(NADH) 0.0001 M, Vmax/Km(Pyridine-4-aldehyde) 0.9667 katal M^-1 g^-1

Reaction: NADH + H+ + Pyridine-4-aldehyde <-> NAD+ + 4-Pyridinemethanol (SABIO-RK)